alpha-N-acetylneuraminyl-2,3-beta-D-galactosyl-1,3-N-acetyl-D-galactosaminyl group (Homo sapiens): relations recorded in HumanCyc
The pairs below are inferred automatically from reactions and complexes. Any citations are for those, not for the pair itself.

alpha-N-acetylneuraminyl-2,3-beta-D-galactosyl-1,3-N-acetyl-D-galactosaminyl group is produced from CMP-N-acetyl-beta-neuraminate(2-).
alpha-N-acetylneuraminyl-2,3-beta-D-galactosyl-1,3-N-acetyl-D-galactosaminyl group is used to produce beta-N-acetylneuraminyl-2,3-beta-D-galactosyl-1,3-(beta-N-acetylneuraminyl-2,6)-N-acetyl-D-galactosaminyl group; cytidine 5'-monophosphate(2-).
alpha-N-acetylneuraminyl-2,3-beta-D-galactosyl-1,3-N-acetyl-D-galactosaminyl group reacts with CMP-N-acetyl-beta-neuraminate(2-).